Pathway: chorismate biosynthesis
Organism: Legionella pneumophila (strain Corby)

Class: Metabolic intermediate biosynthesis

Sub-pathway: chorismate from D-erythrose 4-phosphate and phosphoenolpyruvate
Step 2 of 7: 3-dehydroquinate synthase, gene aroB (LPC_2357), UniProt A5IFX9, EC 4.2.3.4
  7-phospho-2-dehydro-3-deoxy-D-arabino-heptonate = 3-dehydroquinate + phosphate [RHEA:21968]
  Cofactors: Co(2+), Zn(2+), NAD(+)
  Location: Cytoplasm
  Evidence for the pathway: by sequence model
Step 3 of 7: 3-dehydroquinate dehydratase, gene aroQ (LPC_2879), UniProt A5IHD0, EC 4.2.1.10
  3-dehydroquinate = 3-dehydroshikimate + H2O [RHEA:21096]
  Evidence for the pathway: by sequence model
Step 4 of 7: Shikimate dehydrogenase (NADP(+)), gene aroE (LPC_3094), UniProt A5IHY1, EC 1.1.1.25
  shikimate + NADP(+) = 3-dehydroshikimate + NADPH + H(+) [RHEA:17737]
  Function: Involved in the biosynthesis of the chorismate, which leads to the biosynthesis of aromatic amino acids. Catalyzes the reversible NADPH linked reduction of 3-dehydroshikimate (DHSA) to yield shikimate (SA).
  Evidence for the pathway: by sequence model
Step 5 of 7: Shikimate kinase, gene aroK (LPC_2358), UniProt A5IFY0, EC 2.7.1.71
  shikimate + ATP = 3-phosphoshikimate + ADP + H(+) [RHEA:13121]
  Cofactors: Mg(2+)
  Location: Cytoplasm
  Evidence for the pathway: by sequence model
Step 6 of 7: 3-phosphoshikimate 1-carboxyvinyltransferase, gene aroA (LPC_0835), UniProt A5IBR1, EC 2.5.1.19
  3-phosphoshikimate + phosphoenolpyruvate => 5-O-(1-carboxyvinyl)-3-phosphoshikimate + phosphate [RHEA:21256]
  Location: Cytoplasm
  Function: Catalyzes the transfer of the enolpyruvyl moiety of phosphoenolpyruvate (PEP) to the 5-hydroxyl of shikimate-3-phosphate (S3P) to produce enolpyruvyl shikimate-3-phosphate and inorganic phosphate.
  Evidence for the pathway: by sequence model
Step 7 of 7: Chorismate synthase, gene aroC (LPC_1768), UniProt A5IEA1, EC 4.2.3.5
  5-O-(1-carboxyvinyl)-3-phosphoshikimate = chorismate + phosphate [RHEA:21020]
  Cofactors: FMNH2
  Function: Catalyzes the anti-1,4-elimination of the C-3 phosphate and the C-6 proR hydrogen from 5-enolpyruvylshikimate-3-phosphate (EPSP) to yield chorismate, which is the branch point compound that serves as the starting substrate for the three terminal pathways of aromatic amino acid biosynthesis. This reaction introduces a second double bond into the aromatic ring system.
  Evidence for the pathway: by sequence model
